pdxR regulon
Corynebacterium glutamicum ATCC 13032, Abasy Atlas

Regulator gene: cg0897

Activated targets (2):
- pdxS (cg0898), pyridoxal biosynthesis lyase PdxS: strong evidence
- pdxT (cg0899), glutamine amidotransferase subunit PdxT: strong evidence

Repressed targets (1):
- pdxR (cg0897), pyridoxine biosynthesis transcriptional regulator, aminotransferase: weak evidence
